MIBiG BGC0001276: 6-methylsalicyclic acid

Organism: Aspergillus terreus (NCBI taxon 33178)
Biosynthetic class: PKS
Locus: D85860.2
Annotation: completeness unknown, quality questionable.

Compounds
- 6-methylsalicyclic acid: C8H8O3, 152.0473 Da; SMILES CC1=C(C(=CC=C1)O)C(=O)O; database ids pubchem:11279

Genes, in cluster order
- atX (BAA20102.2; 1803 aa, + strand): 6-methylsalicylic acid synthase. predicted role: biosynthetic; domain order PKS_KS(Iterative-KS) - PKS_AT - PKS_DH - PKS_KR - ACP

References: PMID 9003280